Genome-Wide Identification of Sultr Genes in Malus domestica and Low Sulfur-Induced MhSultr3;1a to Increase Cysteine-Improving Growth
Genome-Wide Identification of Sultr Genes in Malus domestica and Low Sulfur-Induced MhSultr3;1a to Increase Cysteine-Improving Growth. Mi Xun, et al. Front Plant Sci. 2021;12:748242. PMC8544799, F9

Proposed role of MhSultr3;1a in improving growth under low-S conditions. MhSultr3;1a was responsible for the uptake of from the soil by Malus roots and induced by a low-S treatment. Furthermore, the upregulation of MhSultr3;1a accumulated more into Cys via the primary S assimilation pathway. Cys is a precursor for the synthesis of essential biomolecules and defense compounds, which is essential for the improvement of growth under S-limiting conditions. ATPS, ATP sulfurylase; APR, APS reductase; SiR, sulfite reductase; OASTL, OAS (thiol)-lyase; SAT, serine acetyltransferase.
